Pathway figure: [1-H4][BArF4] Synthesis and (B) Fluxionality
Paper: Dehydropolymerization of H3B·NMeH2 Mediated by Cationic Iridium(III) Precatalysts Bearing κ3-iPr-PNRP Pincer Ligands (R = H, Me): An Unexpected Inner-Sphere Mechanism. Claire N. Brodie, et al. ACS Catal. 2022 Oct 21;12(20):13050-13064. PMC9594342, SF6

Caption: [BArF4]− anions are not shown. DFT-computed free energies (kcal/mol) for stationary points along the exchange pathway are also indicated. Level of theory: BP86[D3BJ,CH2Cl2]/Def2TZVP//BP86/SDD (Ir, P, with polarization on P); 6-31G** on all other atoms.
